Transport systems of one family in the Transporter Classification Database (Putative transport proteins).

Uncharacterized protein of 145 aas and 4 TMSs.
  Example: UP of Candidatus Prometheoarchaeum syntrophicum
  Protein: WP_147661543 - WP_147661543.1 hypothetical protein - Candidatus Prometheoarchaeum syntrophicum - 4 TMS

Uncharactereized protein of 124 aas and 4 TMSs
  Example: UP of gamma proteobacterium symbiont of Ctena orbiculata (mollusc metagenome)
  Protein: PVV27139.1 - hypothetical protein B6D79_03965 - gamma proteobacterium symbiont of Ctena orbiculata - 4 TMS

Uncharacterized protein of 131 aas and 4 TMSs
  Example: UP of Flavobacteriaceae bacterium A100
  Protein: WP_072351900.1 - hypothetical protein - Flavobacteriaceae bacterium A100 - 4 TMS

Uncharacterized protein of 130 aas and 4 TMSs
  Example: UP of Calditrichaeota bacterium (hydrothermal vent metagenome)
  Protein: NOY59553.1 - hypothetical protein GXO75_11595 - Calditrichaeota bacterium - 4 TMS

Uncharacterized protein of 135 aas and 4 TMSs
  Example: metagenome) [UP of Candidatus Rokubacteria bacterium GWA2_70_23 (subsurface]
  Protein: OGK76034.1 - hypothetical protein A2X53_10915 - Candidatus Rokubacteria bacterium GWA2_70_23 - 4 TMS

This is The Uncharacterized Prokaryotic Membrane Protein-6 (UPMP6) Family (TC 9.B.400).